ELOVL5 (Homo sapiens): relations recorded in HumanCyc
These relations were computed from reaction records, so a cited paper may support only one of the underlying steps.

ELOVL5 catalyses a step that follows the step catalysed by ACACA [PMID 7732023, 9099716, 10677481, 10970790, 12371743, 16854592 and 9 more]; ACACB [PMID 10970790, 20952656]; ACSF3 [PMID 10970790, 21846720].
ELOVL5 catalyses a step that precedes the step catalysed by AACS [PMID 7061490, 10970790, 12371743, 12623130, 20102333, 20937905 and 1 more]; ABHD14B [PMID 10970790, 31478652]; ACAA1 [PMID 6766863, 10970790, 11330072]; ACAA2 [PMID 10970790, 18371312]; ACAT1 [PMID 5725512, 10970790, 17371050]; ACAT2 [PMID 10970790, 15733928]; ACLY [PMID 1371749, 10970790, 12371743, 20937905, 22102020, 22718913 and 5 more]; ACSF3 [PMID 10970790, 21846720]; ACSL3 [PMID 10548543, 10970790, 11889465, 12371743, 12525535, 17379924 and 4 more]; ACSL6 [PMID 10548543, 10970790, 12371743, 15655248, 17379924, 17681178 and 1 more]; ACSM1 [PMID 10434065, 10970790, 11470804]; ACSS1 [PMID 10970790]; ACSS2 [PMID 10843999, 10970790, 12371743, 20937905]; ACSS3 [PMID 10970790]; ALDH1B1 [PMID 10970790]; ALDH3A1 [PMID 10970790]; ALDH3B1 [PMID 10970790]; ALDH3B2 [PMID 10970790]; ALDH6A1 [PMID 1527093, 10947204, 10970790]; BCKDHA [PMID 2365818, 3718468, 9621512, 10970790]; BCKDHB [PMID 2365818, 3718468, 9621512, 10970790]; CPT1A [PMID 6361812, 8132483, 9691089, 10970790, 14598172, 18175080 and 1 more]; CPT1B [PMID 6361812, 8132483, 9344464, 10970790, 14598172, 18175080 and 1 more]; CPT1C [PMID 6361812, 8132483, 10970790, 14598172, 18175080, 20591710]; CPT2 [PMID 1528846, 6361812, 8132483, 10970790, 14598172, 18175080 and 1 more].
ELOVL5 catalyses a step that precedes the step catalysed by DBT [PMID 2365818, 3718468, 9621512, 10970790]; DHTKD1 [PMID 10970790, 23141293]; DLD [PMID 2365818, 3718468, 9621512, 10970790]; HADHB [PMID 7639525, 10970790]; SCP2 [PMID 10706581, 10970790]; SLC27A4 [PMID 10970790, 15653672]; SLC27A5 [PMID 10479480, 10749848, 10970790, 11980911, 12371743, 20937905].